Text mining of the figure suggests these Homo sapiens genes: WNT7B, WNT2, WNT7A, WNT3, WNT5A, WNT6, WNT3A, WNT1, WNT5B, WNT10B, WNT11, WNT8B, WNT9B, WNT9A, WNT8A, WNT16, WNT10A, WNT2B, WNT4

Caption: There are three modules in the network. These modules are connected by two distinctive forms of β-catenin. In additional to the normal form of β-catenins, a second form, active β-catenin, is presented in our model. Only the active β-catenins can activate the gene expression. The activated genetic pathways further affect expressions of proteins in both cadherin adhesion and β-catenin degradation modules through genetic feedback loops. The interplay between Wnt signaling and cell adhesion is captured by inter-module crosstalk, which are labeled with numbers.
Paper: Computational Modeling of the Interplay between Cadherin-Mediated Cell Adhesion and Wnt Signaling Pathway. Jiawen Chen, et al. PLoS One. 2014;9(6):e100702. PMC4072676, F1
Pathway figure: Computational Modeling of the Interplay between Cadherin-Mediated Cell Adhesion and Wnt Signaling Pathway
